Protoporphyrin-IX biosynthesis in Sulfurihydrogenibium sp. (strain YO3AOP1)

Class: Porphyrin-containing compound metabolism

Sub-pathway: 5-aminolevulinate from L-glutamyl-tRNA(Glu)
Step 1 of 2: Glutamyl-tRNA reductase, gene hemA (SYO3AOP1_0208), UniProt B2V771, EC 1.2.1.70
  (S)-4-amino-5-oxopentanoate + tRNA(Glu) + NADP(+) = L-glutamyl-tRNA(Glu) + NADPH + H(+) [RHEA:12344]
  Function: Catalyzes the NADPH-dependent reduction of glutamyl-tRNA(Glu) to glutamate 1-semialdehyde (GSA).
  Evidence for the pathway: by sequence model
Step 2 of 2: Glutamate-1-semialdehyde 2,1-aminomutase, gene hemL (SYO3AOP1_1432), UniProt B2V5U0, EC 5.4.3.8
  (S)-4-amino-5-oxopentanoate = 5-aminolevulinate [RHEA:14265]
  Cofactors: pyridoxal 5'-phosphate
  Location: Cytoplasm
  Evidence for the pathway: by sequence model
